One subsystem of Haiman2020 - Full Kinase Regulatory Model of Erythrocyte Glycolysis (BioModels MODEL2012150001), a genome-scale metabolic model of an unnamed organism: 66 reactions.

- HEX1 + ADP <-> HEX1-adp complex in the cytosol. hex1-adp binding, no gene assigned.
- D-Glucose 6-phosphate + HEX1 <-> HEX1-g6p complex in the cytosol. hex1-g6p binding, no gene assigned.
- D-Glucose + HEX1 <-> HEX1-glc__D complex in the cytosol. hex1-glc__D binding, no gene assigned.
- 2,3-Disphospho-D-glycerate + HEX1-glc__D complex <-> HEX1-glc__D-_23dpg complex in the cytosol. hex1_G-_23dpg binding, no gene assigned.
- ATP + HEX1-glc__D complex <-> HEX1-glc__D-atp complex in the cytosol. hex1_G-atp binding, no gene assigned.
- D-Glucose + HEX1-atp complex <-> HEX1-glc__D-atp complex in the cytosol. hex1_A-glc__D binding, no gene assigned.
- HEX1-glc__D-atp complex <-> ADP + D-Glucose 6-phosphate + H+ + HEX1 in the cytosol. hex1_AG catalyzation, no gene assigned.
- ATP + HEX1 <-> HEX1-atp complex in the cytosol. hex1-atp binding, no gene assigned.
- PFK (pfk_R0_c) + ATP <-> PFK-atp complex (pfk_R0_A_c) in the cytosol. pfk_R0-atp binding, no gene assigned.
- D-Fructose 6-phosphate + PFK-atp complex (pfk_R0_A_c) <-> PFK-atp-f6p complex in the cytosol. pfk_R0_A-f6p binding, no gene assigned.
- PFK-atp-f6p complex <-> ADP + D-Fructose 1,6-bisphosphate + H+ + PFK (pfk_R0_c) in the cytosol. pfk_R0_AF catalyzation, no gene assigned.
- PFK-atp-f6p-amp complex (pfk_R1_AF_c) <-> ADP + D-Fructose 1,6-bisphosphate + H+ + PFK-amp complex (pfk_R1_c) in the cytosol. pfk_R1_AF catalyzation, no gene assigned.
- PFK-atp-f6p-amp complex (pfk_R2_AF_c) <-> ADP + D-Fructose 1,6-bisphosphate + H+ + PFK-amp complex (pfk_R2_c) in the cytosol. pfk_R2_AF catalyzation, no gene assigned.
- PFK-atp-f6p-amp complex (pfk_R3_AF_c) <-> ADP + D-Fructose 1,6-bisphosphate + H+ + PFK-amp complex (pfk_R3_c) in the cytosol. pfk_R3_AF catalyzation, no gene assigned.
- PFK-atp-f6p-amp complex (pfk_R4_AF_c) <-> ADP + D-Fructose 1,6-bisphosphate + H+ + PFK-amp complex (pfk_R4_c) in the cytosol. pfk_R4_AF catalyzation, no gene assigned.
- D-Fructose 1,6-bisphosphate + PYK (pyk_R0_c) <-> PYK-fdp complex (pyk_R1_c) in the cytosol. pyk_R0-fdp binding, no gene assigned.
- Phosphoenolpyruvate + PYK-fdp complex (pyk_R1_c) <-> PYK-pep-fdp complex (pyk_R1_P_c) in the cytosol. pyk_R1-pep binding, no gene assigned.
- ADP + PYK-pep-fdp complex (pyk_R1_P_c) <-> PYK-adp-pep-fdp complex (pyk_R1_AP_c) in the cytosol. pyk_R1_P-adp binding, no gene assigned.
- Phosphoenolpyruvate + PYK-adp-fdp complex (pyk_R1_A_c) <-> PYK-adp-pep-fdp complex (pyk_R1_AP_c) in the cytosol. pyk_R1_A-pep binding, no gene assigned.
- H+ + PYK-adp-pep-fdp complex (pyk_R1_AP_c) <-> ATP + PYK-fdp complex (pyk_R1_c) + Pyruvate in the cytosol. pyk_R1_AP catalyzation, no gene assigned.
- ADP + PYK-fdp complex (pyk_R1_c) <-> PYK-adp-fdp complex (pyk_R1_A_c) in the cytosol. pyk_R1-adp binding, no gene assigned.
- D-Fructose 1,6-bisphosphate + PYK-fdp complex (pyk_R1_c) <-> PYK-fdp complex (pyk_R2_c) in the cytosol. pyk_R1-fdp binding, no gene assigned.
- Phosphoenolpyruvate + PYK-fdp complex (pyk_R2_c) <-> PYK-pep-fdp complex (pyk_R2_P_c) in the cytosol. pyk_R2-pep binding, no gene assigned.
- ADP + PYK-pep-fdp complex (pyk_R2_P_c) <-> PYK-adp-pep-fdp complex (pyk_R2_AP_c) in the cytosol. pyk_R2_P-adp binding, no gene assigned.
- Phosphoenolpyruvate + PYK-adp-fdp complex (pyk_R2_A_c) <-> PYK-adp-pep-fdp complex (pyk_R2_AP_c) in the cytosol. pyk_R2_A-pep binding, no gene assigned.
- H+ + PYK-adp-pep-fdp complex (pyk_R2_AP_c) <-> ATP + PYK-fdp complex (pyk_R2_c) + Pyruvate in the cytosol. pyk_R2_AP catalyzation, no gene assigned.
- ADP + PYK-fdp complex (pyk_R2_c) <-> PYK-adp-fdp complex (pyk_R2_A_c) in the cytosol. pyk_R2-adp binding, no gene assigned.
- D-Fructose 1,6-bisphosphate + PYK-fdp complex (pyk_R2_c) <-> PYK-fdp complex (pyk_R3_c) in the cytosol. pyk_R2-fdp binding, no gene assigned.
- Phosphoenolpyruvate + PYK-fdp complex (pyk_R3_c) <-> PYK-pep-fdp complex (pyk_R3_P_c) in the cytosol. pyk_R3-pep binding, no gene assigned.
- ADP + PYK-pep-fdp complex (pyk_R3_P_c) <-> PYK-adp-pep-fdp complex (pyk_R3_AP_c) in the cytosol. pyk_R3_P-adp binding, no gene assigned.
- Phosphoenolpyruvate + PYK-adp-fdp complex (pyk_R3_A_c) <-> PYK-adp-pep-fdp complex (pyk_R3_AP_c) in the cytosol. pyk_R3_A-pep binding, no gene assigned.
- H+ + PYK-adp-pep-fdp complex (pyk_R3_AP_c) <-> ATP + PYK-fdp complex (pyk_R3_c) + Pyruvate in the cytosol. pyk_R3_AP catalyzation, no gene assigned.
- ADP + PYK-fdp complex (pyk_R3_c) <-> PYK-adp-fdp complex (pyk_R3_A_c) in the cytosol. pyk_R3-adp binding, no gene assigned.
- D-Fructose 1,6-bisphosphate + PYK-fdp complex (pyk_R3_c) <-> PYK-fdp complex (pyk_R4_c) in the cytosol. pyk_R3-fdp binding, no gene assigned.
- Phosphoenolpyruvate + PYK-fdp complex (pyk_R4_c) <-> PYK-pep-fdp complex (pyk_R4_P_c) in the cytosol. pyk_R4-pep binding, no gene assigned.
- ADP + PYK-pep-fdp complex (pyk_R4_P_c) <-> PYK-adp-pep-fdp complex (pyk_R4_AP_c) in the cytosol. pyk_R4_P-adp binding, no gene assigned.
- Phosphoenolpyruvate + PYK-adp-fdp complex (pyk_R4_A_c) <-> PYK-adp-pep-fdp complex (pyk_R4_AP_c) in the cytosol. pyk_R4_A-pep binding, no gene assigned.
- H+ + PYK-adp-pep-fdp complex (pyk_R4_AP_c) <-> ATP + PYK-fdp complex (pyk_R4_c) + Pyruvate in the cytosol. pyk_R4_AP catalyzation, no gene assigned.
- ADP + PYK-fdp complex (pyk_R4_c) <-> PYK-adp-fdp complex (pyk_R4_A_c) in the cytosol. pyk_R4-adp binding, no gene assigned.
- H+ + PYK-adp-pep complex <-> ATP + PYK (pyk_R0_c) + Pyruvate in the cytosol. pyk_R0_AP catalyzation, no gene assigned.
- PYK (pyk_R0_c) + Phosphoenolpyruvate <-> PYK-pep complex in the cytosol. pyk_R0-pep binding, no gene assigned.
- ADP + PYK-pep complex <-> PYK-adp-pep complex in the cytosol. pyk_R0_P-adp binding, no gene assigned.
- Phosphoenolpyruvate + PYK-adp complex <-> PYK-adp-pep complex in the cytosol. pyk_R0_A-pep binding, no gene assigned.
- ADP + PYK (pyk_R0_c) <-> PYK-adp complex in the cytosol. pyk_R0-adp binding, no gene assigned.
- PYK (pyk_R0_c) <-> PYK (pyk_T0_c) in the cytosol. pyk_R0-pyk_T0 transition, no gene assigned.
- ATP + PYK (pyk_T0_c) <-> PYK-atp complex (pyk_T1_c) in the cytosol. pyk_T0-atp binding, no gene assigned.
- ATP + PYK-atp complex (pyk_T1_c) <-> PYK-atp complex (pyk_T2_c) in the cytosol. pyk_T1-atp binding, no gene assigned.
- ATP + PYK-atp complex (pyk_T2_c) <-> PYK-atp complex (pyk_T3_c) in the cytosol. pyk_T2-atp binding, no gene assigned.
- ATP + PYK-atp complex (pyk_T3_c) <-> PYK-atp complex (pyk_T4_c) in the cytosol. pyk_T3-atp binding, no gene assigned.
- AMP + PFK-amp complex (pfk_R3_c) <-> PFK-amp complex (pfk_R4_c) in the cytosol. pfk_R3-amp binding, no gene assigned.
- ATP + PFK-amp complex (pfk_R4_c) <-> PFK-atp-amp complex (pfk_R4_A_c) in the cytosol. pfk_R4-atp binding, no gene assigned.
- D-Fructose 6-phosphate + PFK-atp-amp complex (pfk_R4_A_c) <-> PFK-atp-f6p-amp complex (pfk_R4_AF_c) in the cytosol. pfk_R4_A-f6p binding, no gene assigned.
- AMP + PFK-amp complex (pfk_R2_c) <-> PFK-amp complex (pfk_R3_c) in the cytosol. pfk_R2-amp binding, no gene assigned.
- ATP + PFK-amp complex (pfk_R3_c) <-> PFK-atp-amp complex (pfk_R3_A_c) in the cytosol. pfk_R3-atp binding, no gene assigned.
- D-Fructose 6-phosphate + PFK-atp-amp complex (pfk_R3_A_c) <-> PFK-atp-f6p-amp complex (pfk_R3_AF_c) in the cytosol. pfk_R3_A-f6p binding, no gene assigned.
- AMP + PFK-amp complex (pfk_R1_c) <-> PFK-amp complex (pfk_R2_c) in the cytosol. pfk_R1-amp binding, no gene assigned.
- ATP + PFK-amp complex (pfk_R2_c) <-> PFK-atp-amp complex (pfk_R2_A_c) in the cytosol. pfk_R2-atp binding, no gene assigned.
- D-Fructose 6-phosphate + PFK-atp-amp complex (pfk_R2_A_c) <-> PFK-atp-f6p-amp complex (pfk_R2_AF_c) in the cytosol. pfk_R2_A-f6p binding, no gene assigned.
- AMP + PFK (pfk_R0_c) <-> PFK-amp complex (pfk_R1_c) in the cytosol. pfk_R0-amp binding, no gene assigned.
- ATP + PFK-amp complex (pfk_R1_c) <-> PFK-atp-amp complex (pfk_R1_A_c) in the cytosol. pfk_R1-atp binding, no gene assigned.
- D-Fructose 6-phosphate + PFK-atp-amp complex (pfk_R1_A_c) <-> PFK-atp-f6p-amp complex (pfk_R1_AF_c) in the cytosol. pfk_R1_A-f6p binding, no gene assigned.
- PFK (pfk_R0_c) <-> PFK (pfk_T0_c) in the cytosol. pfk_R0-pfk_T0 transition, no gene assigned.
- ATP + PFK (pfk_T0_c) <-> PFK-atp complex (pfk_T1_c) in the cytosol. pfk_T0-atp binding, no gene assigned.
- ATP + PFK-atp complex (pfk_T1_c) <-> PFK-atp complex (pfk_T2_c) in the cytosol. pfk_T1-atp binding, no gene assigned.
- ATP + PFK-atp complex (pfk_T2_c) <-> PFK-atp complex (pfk_T3_c) in the cytosol. pfk_T2-atp binding, no gene assigned.
- ATP + PFK-atp complex (pfk_T3_c) <-> PFK-atp complex (pfk_T4_c) in the cytosol. pfk_T3-atp binding, no gene assigned.

Subsystem: Glycolysis